A KEGG ortholog group

## Pathways
Homologous recombination (map03440)

## Functional classification
KEGG Orthology (KO) > Brite Hierarchies > Protein families: genetic information processing > DNA repair and recombination proteins
Enzymes > 3. Hydrolases > 3.6  Acting on acid anhydrides > 3.6.4  Acting on acid anhydrides to facilitate cellular and subcellular movement > 3.6.4.12  DNA helicase
DNA repair and recombination proteins > Eukaryotic Type > DSBR (double strand breaks repair) > HR (homologous recombination) > Other HR factors

This ortholog is ATP-dependent DNA helicase MPH1.
KEGG ortholog K14635
Symbol: MPH1
EC: 5.6.2.4

## Genes in model organisms
Saccharomyces cerevisiae (budding yeast): MPH1
Schizosaccharomyces pombe (fission yeast): fml2, fml1

## Cross-references
COG: COG1111
GO: 0043138

## References
Prakash R et al. Saccharomyces cerevisiae MPH1 gene, required for homologous recombination-mediated mutation avoidance, encodes a 3' to 5' DNA helicase. J Biol Chem 280:7854-60 (2005) doi:10.1074/jbc.M413898200
